MNXR99572: Ferrioxamine E fe exchange

Reaction: Ferrioxamine-E-fe (MNXM146392) [side 1] = Ferrioxamine-E-fe (MNXM146392) [side 2]
Mass and charge balanced. Transport between compartments.
Compounds:
- Ferrioxamine-E-fe (MNXM146392; biggM:feroxEfe)

The same reaction in each source database:
- BiGG EX_feroxEfe_e (Ferrioxamine E fe exchange): Ferrioxamine-E-fe [model boundary] = Ferrioxamine-E-fe [extracellular]
- BiGG FEROXEFEtex (Ferrioxamine E fe transport via diffusion extracellular to periplasm): Ferrioxamine-E-fe [periplasm] = Ferrioxamine-E-fe [extracellular]
